Proteomic Profiling of a Biomimetic Drug Delivery Platform
Proteomic Profiling of a Biomimetic Drug Delivery Platform. Claudia Corbo, et al. Curr Drug Targets. ;16(13):1540-1547. PMC4426090, F6

The stars represent proteins identified on LLV matched on the KEGG pathway “Leukocyte Transendothelial Migration” using DAVID software.

Automatic matches of the figure's words to Homo sapiens gene names (unchecked): RHOA, RAC2, CDC42, RAC1, TEC, RHOH, ITGA4, ITGAM, ITGAL, CXCR4, ERMN, THY1, VASP, JAM3, JAM2, CD99
